An enzyme

Reaction:
a nitroalkane + H2O + O2 = an aldehyde or ketone + nitrite + H2O2

Reactions in KEGG:
Nitrite + Acetaldehyde + Hydrogen peroxide <=> Nitroethane + Oxygen + H2O (R00799)
Nitroalkane + H2O + Oxygen <=> Aldehyde + Nitrite + Hydrogen peroxide (R10388)
Nitroalkane + H2O + Oxygen <=> Ketone + Nitrite + Hydrogen peroxide (R10389)

Substrates:
nitroalkane; H2O; O2

Products:
aldehyde; ketone; nitrite; H2O2

Pathways:
Nitrogen metabolism (map00910)
Metabolic pathways (map01100)

This enzyme is nitroalkane oxidase.
EC 1.7.3.1
Class: Oxidoreductases > Acting on other nitrogenous compounds as donors > With oxygen as acceptor
Systematic name: nitroalkane:oxygen oxidoreductase
Also called: nitroethane oxidase; NAO; nitroethane:oxygen oxidoreductase

Comment:
Has an absolute requirement for FAD [4]. While nitroethane may be the physiological substrate [2], the enzyme also acts on several other nitroalkanes, including 1-nitropropane, 2-nitropropane, 1-nitrobutane, 1-nitropentane, 1-nitrohexane, nitrocyclohexane and some nitroalkanols [4]. Differs from EC 1.13.12.16, nitronate monooxygenase, in that the preferred substrates are neutral nitroalkanes rather than anionic nitronates [4].

Orthologs:
nitroalkane oxidase (NAO, K19823)

History:
EC 1.7.3.1 created 1961, modified 2006, modified 2009

References:
LITTLE HN. Oxidation of nitroethane by extracts from Neurospora. J Biol Chem 193:347-58 (1951) PMID:14907722
Kido T et al. Purification and properties of nitroalkane oxidase from Fusarium oxysporum. J Bacteriol 133:53-8 (1978) PMID:22538
Daubner SC et al. Cloning of nitroalkane oxidase from Fusarium oxysporum identifies a new member of the acyl-CoA dehydrogenase superfamily. Proc Natl Acad Sci U S A 99:2702-7 (2002) PMID:11867731
Fitzpatrick PF et al. Nitroalkane oxidase, a carbanion-forming flavoprotein homologous to acyl-CoA dehydrogenase. Arch Biochem Biophys 433:157-65 (2005) PMID:15581574
Valley MP et al. Establishing the kinetic competency of the cationic imine intermediate in nitroalkane oxidase. J Am Chem Soc 127:2062-6 (2005) PMID:15713081
